Mezlocillin Action Pathway (PW127495)

Organism: Clostridium perfringens (strain 13 / Type A)
Category: Drug Action

Proteins
Penicillin-binding protein 1A

Genes in the diagram
pbpA

Compounds and other labels in the diagram
D-Alanine; D-Aspartic acid; Mezlocillin; Penicillin; Peptide

Description
Mezlocillin is a broad-spectrum penicillin beta-lactam antibiotic used in the treatment of bacterial infections caused by susceptible, usually gram-positive, organisms. Mezlocillin binds to and inactivates penicillin-binding proteins (PBP) located on the inner membrane of the bacterial cell wall. Inactivation of PBPs interferes with the cross-linkage of peptidoglycan chains necessary for bacterial cell wall strength and rigidity. This interrupts the final stage of bacterial cell wall synthesis and results in the weakening of the bacterial cell wall and eventually causing cell lysis.